Drug: Calcifediol (USP/INN)
KEGG drug D00122
Also called: Calcifediol monohydrate; Calderol (TN); Rayaldee (TN)

Properties:
  Formula: C27H44O2. H2O
  Exact mass: 418.3447
  Mol weight: 418.65

Efficacy:
  Diagnostic aid, Regulator (calcium)

Diseases:
  Secondary hyperparathyroidism

Targets:
  NR1I1 (VDR)

Pathways of the targets:
  Endocrine and other factor-regulated calcium reabsorption (hsa04961)

Metabolism:
  Enzyme: CYP27B1, CYP24A1

Class:
  Gastrointestinal agent
  DG01607  Vitamin D derivatives
  Metabolizing enzyme substrate
  DG02982  CYP24A1 substrate
  DG02981  CYP27B1 substrate

Classification:
  Anatomical Therapeutic Chemical (ATC) classification > A ALIMENTARY TRACT AND METABOLISM > A11 VITAMINS > A11C VITAMIN A AND D, INCL. COMBINATIONS OF THE TWO > A11CC Vitamin D and analogues > A11CC06 Calcifediol
  Anatomical Therapeutic Chemical (ATC) classification > H SYSTEMIC HORMONAL PREPARATIONS, EXCL. SEX HORMONES AND INSULINS > H05 CALCIUM HOMEOSTASIS > H05B ANTI-PARATHYROID AGENTS > H05BX Other anti-parathyroid agents > H05BX05 Calcifediol
  USP drug classification > Metabolic Bone Disease Agents > Vitamin D-related Agents > Calcifediol
  Drug groups > Gastrointestinal agent > DG01607  Vitamin D derivatives
  Drug groups > Metabolizing enzyme substrate > DG02982  CYP24A1 substrate
  Drug groups > Metabolizing enzyme substrate > DG02981  CYP27B1 substrate
  Target-based classification of drugs > Nuclear receptors > Thyroid hormone like receptors > Vitamin D3 like receptor > NR1I1 (VDR)
  Drug metabolizing enzymes and transporters [br08309.html] > Drug metabolizing enzymes

Comment:
  Vitamin D analog
  ATC code: A11CC06 H05BX05
  Chemical structure group: DG00124
  Product (DG00124): D00122<US>

Cross-references:
  CAS: 63283-36-3
  PubChem: 7847190
  ChEBI: 181423
  LigandBox: D00122
  J-GLOBAL: J252.797I
